MNXR202852: reaction in the MetaNetX namespace

Reaction: N-acetyl-alpha-neuraminate [side 1] + 2 Na(+) [side 1] = N-acetyl-alpha-neuraminate [side 2] + 2 Na(+) [side 2]
Mass and charge balanced. Transport between compartments.
Compounds:
- N-acetyl-alpha-neuraminate (MNXM1106048; chebi:58770), C11H18NO9, charge -1, SMILES CC(=O)N[C@H]1[C@H]([C@H](O)[C@H](O)CO)O[C@@](O)(C(=O)[O-])C[C@@H]1O
- Na(+) (MNXM27; chebi:29101), Na, charge 1, SMILES [Na+]

The same reaction in each source database:
- Rhea 78535: N-acetyl-alpha-neuraminate(out) + 2 Na(+)(out) = N-acetyl-alpha-neuraminate(in) + 2 Na(+)(in)
